Pathway figure: Bubble plot for the enriched Kyoto Encyclopedia of Genes and Genomes pathways of the Alzheimer’s disease (AD)-related differentially expressed genes (DEGs) and the SIRT3-related DEGs
Paper: Sirtuin 3 mRNA Expression is Downregulated in the Brain Tissues of Alzheimer’s Disease Patients: A Bioinformatic and Data Mining Approach. Shuang Song, et al. Med Sci Monit. 2020;26:e923547-1-e923547-12. PMC7427349, F6
Possible Homo sapiens genes, matched automatically to the figure's text: MAPK14, MAPK3, MAPK8, MAPK11, MAPK13, MAPK12, MAPK1, MAPK9, MAPK10, RASA1

Caption: Bubble plot for the enriched Kyoto Encyclopedia of Genes and Genomes pathways of the Alzheimer’s disease (AD)-related differentially expressed genes (DEGs) and the SIRT3-related DEGs. (A) The enriched pathways of the SIRT3-related DEGs. (B) The enriched pathways of the AD-related DEGs. The size of the bubble represents the gene number enriched in that pathway, and the color of the bubble represents the adjusted P-value of the pathway. The X axis represents the fold change of the pathway.
